# 1,3-beta-glucanosyltransferase GAS1
KEGG ortholog K22832
Symbol: GAS1
EC: 2.4.1.-

Functional classification:
* KEGG Orthology (KO) > Brite Hierarchies > Protein families: metabolism > Glycosyltransferases
* KEGG Orthology (KO) > Brite Hierarchies > Protein families: genetic information processing > Chromosome and associated proteins
* KEGG Orthology (KO) > Brite Hierarchies > Protein families: signaling and cellular processes > Glycosylphosphatidylinositol (GPI)-anchored proteins
* Glycosyltransferases > Polysaccharide > Structural polysaccharide
* Chromosome and associated proteins > Eukaryotic type > Histone modification proteins > Other histone modification proteins
* Glycosylphosphatidylinositol (GPI)-anchored proteins > Others

Genes in model organisms:
* Saccharomyces cerevisiae (budding yeast): GAS1
* Schizosaccharomyces pombe (fission yeast): gas1

Cross-references:
* GO: 0042124
* CAZy: CBM43 GH72

References:
* Carotti C et al. Characterization of recombinant forms of the yeast Gas1 protein and identification of residues essential for glucanosyltransferase activity and folding. Eur J Biochem 271:3635-45 (2004) doi:10.1111/j.1432-1033.2004.04297.x
